Multiscale View of the Mechanisms Underlying Ketamine’s Antidepressant Effects: An Update on Neuronal Calcium Signaling
A Multiscale View of the Mechanisms Underlying Ketamine’s Antidepressant Effects: An Update on Neuronal Calcium Signaling. Ayako Kawatake-Kuno, et al. Front Behav Neurosci. 2021;15:749180. PMC8514675, F1

Proposed mechanisms of ketamine’s antidepressant action. The binding of ketamine to N-methyl-D-aspartate receptors (NMDARs) on GABAergic interneurons disinhibits glutamatergic neurons, which results in increased synaptic glutamate release. AMPAR activation by glutamate increases brain-derived neurotrophic factor (BDNF) levels. Although the exact source of BDNF is yet to be determined, local release of BDNF is thought to stimulate TrkB receptors. This activation activates intracellular signaling, such as the Ca2+pathway. Another mechanism is the direct inhibition of NMDAR by ketamine. Inhibiting postsynaptic NMDARs reduces eEF2 via the inactivation of CaMK (eEF2 kinase), which leads to enhanced local protein synthesis of BDNF. Increased intracellular Ca2+ stimulates CaMKs and their downstream targets, including MeCP2, MEF2, and HDAC5. MeCP2, a transcriptional regulator, binds to methylated CpG sites on the genomic region and interacts with other transcription repressors, including HDACs. CaMKII phosphorylates MeCP2, promotes its nuclear export, and increases activity-dependent transcription. MEF2 recruits HDAC5 and removes activating acetyl groups from histones, which results in a silenced or repressed state of transcription. CaMKII phosphorylates HDAC5, which promotes nuclear export and increases activity-dependent transcription. Ketamine is known to increase the phosphorylation of CaMKII, MeCP2, and HDAC5 (see detail in the main text). Thus, ketamine-mediated enhancement of intracellular Ca2+signaling is linked to epigenetic regulation of transcription, which leads to long-term synaptic plasticity and, consequently, prolonged antidepressant-like effects.
